MNXR118206: medium-chain-fatty-acid--[acyl-carrier-protein] ligase

Reaction: decanoate + ATP + an HmqF protein = diphosphate + AMP + decanoyl-[acyl-carrier protein]
Not balanced or not checked.
EC numbers: 6.2.1.47 (medium-chain-fatty-acid--[acyl-carrier-protein] ligase)

The same reaction in each source database:
- MetaCyc RXN-13623: decanoate + an HmqF protein + ATP => a decanoyl-HmqF protein + AMP + diphosphate
